EC 1.6.5.9: NADH:ubiquinone reductase (non-electrogenic)

Reaction catalysed:
- a quinone + NADH + H(+) = a quinol + NAD(+)
Other names: coenzyme Q reductase; electron transfer complex I; NADH2 dehydrogenase (ubiquinone); NADH-coenzyme Q oxidoreductase; NADH-coenzyme Q reductase; NADH-CoQ oxidoreductase; NADH-CoQ reductase; NADH-Q6 oxidoreductase; NADH-ubiquinone oxidoreductase; NADH-ubiquinone reductase; ubiquinone reductase
Comments:
- A flavoprotein (FAD or FMN).
- Occurs in mitochondria of yeast and plants, and in aerobic bacteria.
- Has low activity with NADPH.
- Unlike EC 7.1.1.2, this enzyme does not pump proteons of sodium ions across the membrane.
- It is also not sensitive to rotenone.
- Formerly EC 1.6.5.11.
Class: Oxidoreductases (EC 1.-.-.-) > Acting on NADH or NADPH (EC 1.6.-.-) > With a quinone or similar compound as acceptor (EC 1.6.5.-)
Rhea reactions: a quinone + NADH + H(+) = a quinol + NAD(+) (RHEA:46160)
Cofactors recorded on its proteins: FAD (30), FMN (1)

Swiss-Prot proteins (35 in 22 organisms):
- Arabidopsis thaliana (Mouse-ear cress): NDA1 (Q8GWA1), NDA2 (O80874), NDB1 (Q1JPL4), NDB2 (Q94BV7), NDB3 (F4JJJ3), NDB4 (Q9SKT7), NDC1 (Q8GXR9)
- Escherichia coli (strain K12): ndh (P00393)
- Haemophilus influenzae (strain ATCC 51907 / DSM 11121 / KW20 / Rd): ndh (P44856)
- Mycobacterium tuberculosis (strain ATCC 25618 / H37Rv): ndhA (P95200), ndh (P95160)
- Pseudomonas aeruginosa (strain ATCC 15692 / DSM 22644 / CIP 104116 / JCM 14847 / LMG 12228 / 1C / PRS 101 / PAO1): PA1024 (Q9I4V0)
- Saccharomyces cerevisiae (strain ATCC 204508 / S288c) (Baker's yeast): NDE1 (P40215), NDE2 (Q07500), NDI1 (P32340)
- Schizosaccharomyces pombe (strain 972 / ATCC 24843) (Fission yeast): SPAC3A11.07 (O14121), SPBC947.15c (O43090)
- Solanum tuberosum (Potato): NDB1 (M1BYJ7), NDA1 (M0ZYF3), NDA1 (Q9ST63), NDB1 (Q9ST62)
- Staphylococcus aureus (strain COL): SACOL0944 (Q5HHE4)
- Staphylococcus aureus (strain MRSA252): SAR0903 (Q6GIE7)
- Staphylococcus aureus (strain MSSA476): SAS0811 (Q6GAY5)
- Staphylococcus aureus (strain MW2): MW0823 (Q8NXG0)
- Staphylococcus aureus (strain Mu50 / ATCC 700699): SAV0941 (Q99VE0)
- Staphylococcus aureus (strain N315): SA0802 (Q7A6J4)
- Staphylococcus aureus (strain NCTC 8325 / PS 47): SAOUHSC_00878 (Q2FZV7)
- Staphylococcus aureus (strain USA300): SAUSA300_0844 (Q2FID4)
- Staphylococcus aureus (strain bovine RF122 / ET3-1): SAB0807 (Q2YWP9)
- Staphylococcus epidermidis (strain ATCC 12228 / FDA PCI 1200): SE_0635 (Q8CPV5)
- Staphylococcus epidermidis (strain ATCC 35984 / DSM 28319 / BCRC 17069 / CCUG 31568 / BM 3577 / RP62A): SERP0527 (Q5HQM1)
- Staphylococcus haemolyticus (strain JCSC1435): SH2010 (Q4L4V6)
- Staphylococcus saprophyticus subsp. saprophyticus (strain ATCC 15305 / DSM 20229 / NCIMB 8711 / NCTC 7292 / S-41): SSP1834 (Q49W80)
- Yarrowia lipolytica (strain CLIB 122 / E 150) (Yeast) (Candida lipolytica): NDH2 (F2Z699)
